MICB: innate immunity interactions
Curated in InnateDB. Organism: Homo sapiens.

- MICB interacts with MIR10B (transcriptional regulation; MIR10B rna, MICB rna). enzymatic study, epithelial cell, colonic cancer cell line, PMID 22915757
- MICB interacts with MIR433 (transcriptional regulation; MIR433 rna, MICB rna). enzymatic study, epithelial cell, prostate cancer cell line, PMID 20694010
- STAT3 interacts with MICB (physical association; MICB dna). chromatin immunoprecipitation assay, epithelial cell, colorectal adenocarcinoma cell line, PMID 21257710